A biochemical reaction

## Equation
3,3'-Bipyridine-2,2',5,5',6,6'-hexol + NADP+ <=> Blue pigment + NADPH + H+

## Compounds
NADPH (C00005, C21H30N7O17P3)
NADP+ (C00006, C21H29N7O17P3)
H+ (C00080, H)
Blue pigment (C16152, C10H6N2O6)
3,3'-Bipyridine-2,2',5,5',6,6'-hexol (C20381, C10H8N2O6)

## Substrate-product pairs
NADPH / NADP+ (RC00001)
Blue pigment / 3,3'-Bipyridine-2,2',5,5',6,6'-hexol (RC03053)

## Pathways
Nicotinate and nicotinamide metabolism (map00760)
Microbial metabolism in diverse environments (map01120)

This reaction is 3,3'-bipyridine-2,2',5,5',6,6'-hexol:NADP+ 11-oxidoreductase.
KEGG reaction R10132

## Enzymes
nicotine blue oxidoreductase (EC 1.1.1.328)

## Orthologs
nicotine blue oxidoreductase (nboR, K19190)

## Cross-references
RHEA: 34030
